HpxS regulon
Chromohalobacter salexigens DSM 3043, RegPrecise 3

Biological process: Allantoin utilization
Regulator family: GntR/Others
Regulator locus tag: Csal_0069
Regulog: HpxS - Oceanospirillales/Alteromonadales
Regulator type: Transcription factor
Size: 6 genes in 3 operons
Method: comparative genomics reconstruction; positions are relative to the first gene's start codon

Regulated operons:
- COG2351-hpxS. Site: TGTTGTATACAAAA at -92 (score 5.1). Genes: COG2351 (Csal_0068): Transthyretin; hpxS (Csal_0069): Transcriptional regulator for allantoin utilization, GntR family.
- hpxB-COG3257-COG3194. Sites: TTTTGTCTACAAAA at -233 (score 4.9); TATTGAATACAAAA at -212 (score 4.9); TTTTGTATACATCA at -63 (score 4.8). Genes: hpxB (Csal_0078): Allantoinase, urate catabolism protein; COG3257 (Csal_0079): putative allantoin-urate catabolism protein; COG3194 (Csal_0080): Ureidoglycolate hydrolase (EC 3.5.3.19).
- hyuE. Sites: TGATGTATACAAAA at -220 (score 4.8); TTTTGTATTCAATA at -71 (score 4.9); TTTTGTAGACAAAA at -50 (score 4.9). Genes: hyuE (Csal_0077): Hydantoin racemase (EC 5.1.99.-).
